Relations of Homo sapiens TRPC3 in NCI Pathway Interaction Database, through Pathway Commons
Pathway Commons derived these pairs by rule from the database's reactions. Any PMIDs belong to those reactions, and may not test the pair.

TRPC3 catalyses a step that follows the step catalysed by AGT [PMID 1883394, 8125934, 9846481, 10677043, 11287959, 11355880 and 11 more]; PTP4A3 [PMID 1883394, 8125934, 9846481, 10677043, 11287959, 11355880 and 11 more].